# Mutation-inactivated FSHB to FSHR-GNAS-PKA signaling pathway
KEGG network element N00923, Homo sapiens
Type: Variant

Definition
(CGA+FSHB*) // FSHR -> GNAS -> ADCY -> cAMP -> PKA

Steps
1. (CGA+FSHB*) has lost its interaction with FSHR.
2. FSHR activates GNAS.
3. GNAS activates ADCY (ADCY1, ADCY2, ADCY3, ADCY4, ADCY5, ADCY6, ADCY7, ADCY8, ADCY9).
4. ADCY leads to cAMP (3', 5'-Cyclic AMP).
5. cAMP activates PKA (PRKACA+PRKACB+PRKACG).

Variants
  2488v1 (FSHB*)  FSHB mutation

Metabolites
  3',5'-Cyclic AMP (C00575)

Genes
  CGA; glycoprotein hormones, alpha polypeptide (GeneID 1081)
  FSHB; follicle stimulating hormone subunit beta (GeneID 2488)
  FSHR; follicle stimulating hormone receptor (GeneID 2492)
  GNAS; GNAS complex locus (GeneID 2778)
  ADCY1; adenylate cyclase 1 (GeneID 107)
  ADCY2; adenylate cyclase 2 (GeneID 108)
  ADCY3; adenylate cyclase 3 (GeneID 109)
  ADCY4; adenylate cyclase 4 (GeneID 196883)
  ADCY5; adenylate cyclase 5 (GeneID 111)
  ADCY6; adenylate cyclase 6 (GeneID 112)
  ADCY7; adenylate cyclase 7 (GeneID 113)
  ADCY8; adenylate cyclase 8 (GeneID 114)
  ADCY9; adenylate cyclase 9 (GeneID 115)
  PRKACA; protein kinase cAMP-activated catalytic subunit alpha (GeneID 5566)
  PRKACB; protein kinase cAMP-activated catalytic subunit beta (GeneID 5567)
  PRKACG; protein kinase cAMP-activated catalytic subunit gamma (GeneID 5568)

Network maps
  KISS1-GnRH-LH/FSH-E2 signaling (nt06323)

Diseases
  Isolated follicle-stimulating hormone deficiency (H01253)

References
  Layman LC. Mutations in the follicle-stimulating hormone-beta (FSH beta) and FSH receptor genes in mice and humans. Semin Reprod Med 18:5-10 (2000) doi:10.1055/s-2000-13470
  Layman LC and McDonough PG. Mutations of follicle stimulating hormone-beta and its receptor in human and mouse: genotype/phenotype. Mol Cell Endocrinol 161:9-17 (2000) doi:10.1016/S0303-7207(99)00217-8
  Zheng J et al. Novel FSHbeta mutation in a male patient with isolated FSH deficiency and infertility. Eur J Med Genet 60:335-339 (2017) doi:10.1016/j.ejmg.2017.04.004
